MNXR195210: methylenetetrahydrofolate reductase [NAD(P)H]

Reaction: (6R)-5,10-methylene-5,6,7,8-tetrahydrofolate (MNXM1102150) + reduced MTHFR (MNXM1137492) = oxidized MTHFR (MNXM1137493) + (6S)-5-methyl-5,6,7,8-tetrahydrofolate (MNXM1363963)
Not balanced or not checked.
Compounds:
- (6R)-5,10-methylene-5,6,7,8-tetrahydrofolate (MNXM1102150; chebi:15636), C20H21N7O6, charge -2, SMILES NC1=NC2=C(C(=O)N1)N1CN(C3=CC=C(C(=O)N[C@@H](CCC(=O)[O-])C(=O)[O-])C=C3)C[C@H]1CN2
- reduced MTHFR (MNXM1137492; sabiorkM:32231)
- oxidized MTHFR (MNXM1137493; sabiorkM:32232)
- (6S)-5-methyl-5,6,7,8-tetrahydrofolate (MNXM1363963; chebi:18608), C20H23N7O6, charge -2, SMILES CN1C2=C(N=C(N)NC2=O)NC[C@@H]1CNC1=CC=C(C(=O)N[C@@H](CCC(=O)[O-])C(=O)[O-])C=C1
EC numbers: 1.5.1.20 (methylenetetrahydrofolate reductase [NAD(P)H])

The same reaction in each source database:
- SABIO-RK 15829: 5,10-Methylenetetrahydrofolate + reduced MTHFR = 5-Methyltetrahydrofolate + oxidized MTHFR
